TTBK2
Organism: Homo sapiens
Identifier: Q6IQ55
Protein name: Tau-tubulin kinase 2

Regulation collected from pathway and interaction resources:
- E2F4 (Transcription factor E2F4) regulates transcription of TTBK2 [HTRIdb; PMID 17531812]
- Binding partners, no direction known: CEP164 [HINT, IntAct, Lit-BM-17; PMID 22863007, 33961781]; KLHL12 [HuRI, IntAct; PMID 25416956, 32296183]

Intercellular roles and location: extracellular, intracellular, receptor, transmembrane